C5AR1-mediated signaling via G-alpha-i (inhibitory), inhibiting adenylate cyclase) following activation by anaphylatoxin C5a (Human).
Organism: Homo sapiens
Type: Gene Ontology causal activity model

Activities in causal order:
1. chemokine activity, enabled by C5 [direct assay: PMID 342601]
   input: C5AR1 [PMID 37852260]
   occurs in: extracellular region [PMID 37852260]
   part of: leukocyte chemotaxis (part of complement activation) [PMID 342601]
   directly positively regulates (+) step 2 (C5AR1 complement component C5a receptor activity) [direct assay: PMID 18308860, PMID 39093700]

2. complement component C5a receptor activity, enabled by C5AR1 [direct assay: PMID 37169960]
   input: GNAI1 [PMID 37169960]
   occurs in: plasma membrane [PMID 12464600]
   part of: complement receptor mediated signaling pathway (part of adenylate cyclase-inhibiting G protein-coupled receptor signaling pathway) [PMID 37169960]
   directly positively regulates (+) step 3 (GNAI1 G protein activity) [direct assay: PMID 37963465]

3. G protein activity, enabled by GNAI1 [direct assay: PMID 33762731]
   occurs in: cytoplasmic side of plasma membrane [PMID 17635935]
   part of: adenylate cyclase-inhibiting G protein-coupled receptor signaling pathway [PMID 34239069]
   directly negatively regulates (-) step 4 (ADCY6 adenylate cyclase activity) [sequence similarity: GO_REF:0000024]

4. adenylate cyclase activity, enabled by ADCY6 [direct assay: PMID 17916776, PMID 23842570]
   output: 3',5'-cyclic AMP [PMID 17916776, PMID 23842570]
   part of: adenylate cyclase-inhibiting G protein-coupled receptor signaling pathway [GO_REF:0000024]

Gene products: ADCY6, C5, C5AR1, GNAI1